Relations of Homo sapiens KRR1 in Comparative Toxicogenomics Database, through Pathway Commons
This database curates links between chemicals and genes. Its gene-to-gene pairs are inferred by rule, often only because both genes are linked to the same chemical, so the cited papers may not show a direct effect.

KRR1 is affected by 1-chloro-2,4-dinitrobenzene; 17beta-estradiol [PMID 22574217]; Arsenic [PMID 21291286]; CGP 52608 [PMID 28238834]; FR900359 [PMID 37730182]; Gold [PMID 25523186]; Selenium [PMID 19244175]; benzo[a]pyrene [PMID 27901495]; benzo[a]pyrene diol epoxide I [PMID 20018196]; copper(II) sulfate [PMID 19549813]; dicrotophos [PMID 28302478]; ivermectin [PMID 32959892]; methylmercury chloride [PMID 28001369]; nickel sulfate [PMID 16780908]; piroxicam [PMID 21858171]; ribonucleotide; thimerosal [PMID 27188386]; valproic acid [PMID 23179753]; vorinostat [PMID 27188386].
KRR1 is in a complex with RORA.